Pathway figure: Pleiotropic roles of late embryogenesis abundant proteins of Deinococcus radiodurans against oxidation and desiccation
Paper: Pleiotropic roles of late embryogenesis abundant proteins of Deinococcus radiodurans against oxidation and desiccation. Yingying Liu, et al. Comput Struct Biotechnol J. 2021;19:3407-3415. PMC8213827, F4

Caption: Chaperone-like function model of LEA proteins. In the absence of a LEA, the enzymes undergo aggregation under stresses and thereby resulting in inactivation. In normal conditions, LEAs are disordered and can bind crucial enzymes in metabolic pathways, such as LDH or MDH, in a weak manner. Once stressed, LEAs become ordered and their interaction with the enzyme becomes stronger, preventing the enzyme from aggregation and maximally preserving its enzymatic activity. EMP: Embden-Meyerhof-Parnas pathway; TCA: tricarboxylic acid cycle.
